glucuronoarabinoxylan degradation

Source: MetaCyc pathway diagram

Identifier: PWY-6813

Processes:
1. a glucuronoarabinoxylan + H2O => a glucuronoarabinoxylan oligosaccharide
   catalysed by: XynC [extracellular region]
